Arsenic (part 4 of 41)
Homo sapiens, Comparative Toxicogenomics Database, MeSH D001151

- [sodium arsenite results in increased abundance of Arsenic] which results in decreased expression of ANXA11 mRNA (PMID 39836092)
- [[sodium arsenite results in increased abundance of Arsenic] co-treated with [manganese chloride results in increased abundance of Manganese]] results in decreased expression of ANXA2R mRNA (PMID 39836092)
- [sodium arsenite results in increased abundance of Arsenic] which results in decreased expression of ANXA2R mRNA (PMID 39836092)
- [[sodium arsenite results in increased abundance of Arsenic] co-treated with [manganese chloride results in increased abundance of Manganese]] results in decreased expression of ANXA6 mRNA (PMID 39836092)
- [[sodium arsenite results in increased abundance of Arsenic] co-treated with [manganese chloride results in increased abundance of Manganese]] results in increased expression of ANXA7 mRNA (PMID 39836092)
- [sodium arsenite results in increased abundance of Arsenic] which results in increased expression of ANXA7 mRNA (PMID 39836092)
- [[sodium arsenite results in increased abundance of Arsenic] co-treated with [manganese chloride results in increased abundance of Manganese]] results in decreased expression of ANXA8 mRNA (PMID 39836092)
- [sodium arsenite results in increased abundance of Arsenic] which results in decreased expression of ANXA8 mRNA (PMID 39836092)
- [sodium arsenate results in increased abundance of Arsenic] which results in decreased expression of ANXA9 mRNA (PMID 32525701)
- [sodium arsenate results in increased abundance of Arsenic] which results in decreased expression of AOPEP mRNA (PMID 32525701)
- [[sodium arsenite results in increased abundance of Arsenic] co-treated with [manganese chloride results in increased abundance of Manganese]] results in increased expression of AOX1 mRNA (PMID 39836092)
- [sodium arsenite results in increased abundance of Arsenic] which results in increased expression of AP1G1 mRNA (PMID 39836092)
- [[sodium arsenite results in increased abundance of Arsenic] co-treated with [manganese chloride results in increased abundance of Manganese]] results in decreased expression of AP1S3 mRNA (PMID 39836092)
- [sodium arsenite results in increased abundance of Arsenic] which results in decreased expression of AP2A1 mRNA (PMID 39836092)
- [[sodium arsenite results in increased abundance of Arsenic] co-treated with [manganese chloride results in increased abundance of Manganese]] results in decreased expression of AP2A2 mRNA (PMID 39836092)
- [sodium arsenite results in increased abundance of Arsenic] which results in decreased expression of AP2A2 mRNA (PMID 39836092)
- [sodium arsenite results in increased abundance of Arsenic] which results in decreased expression of AP2M1 mRNA (PMID 39836092)
- [sodium arsenite results in increased abundance of Arsenic] which results in decreased expression of AP3D1 mRNA (PMID 39836092)
- [[sodium arsenite results in increased abundance of Arsenic] co-treated with [manganese chloride results in increased abundance of Manganese]] results in decreased expression of AP4E1 mRNA (PMID 39836092)
- [sodium arsenite results in increased abundance of Arsenic] which results in decreased expression of AP4E1 mRNA (PMID 39836092)
- [[sodium arsenite results in increased abundance of Arsenic] co-treated with [manganese chloride results in increased abundance of Manganese]] results in increased expression of AP4S1 mRNA (PMID 39836092)
- Arsenic affects the reaction [GSTO1 gene alternative form results in increased expression of APAF1 mRNA] (PMID 22293942)
- [[sodium arsenite results in increased abundance of Arsenic] co-treated with [manganese chloride results in increased abundance of Manganese]] results in decreased expression of APAF1 mRNA (PMID 39836092)
- [sodium arsenite results in increased abundance of Arsenic] which results in decreased expression of APAF1 mRNA (PMID 39836092)
- [sodium arsenate results in increased abundance of Arsenic] which results in decreased expression of APBB3 mRNA (PMID 32525701)
- [sodium arsenite results in increased abundance of Arsenic] which results in increased expression of APC mRNA (PMID 39836092)
- [sodium arsenate results in increased abundance of Arsenic] which results in decreased expression of APCDD1 mRNA (PMID 32525701)
- APEX1 gene polymorphism affects the susceptibility to Arsenic (PMID 17374727)
- APEX1 protein affects the susceptibility to Arsenic (PMID 18053222)
- [Palmitic Acid co-treated with Arsenic] affects the expression of APEX2 mRNA (PMID 33736254)
- [sodium arsenite results in increased abundance of Arsenic] which results in decreased expression of APEX2 mRNA (PMID 39836092)
- [sodium arsenite results in increased abundance of Arsenic] which results in increased expression of APLF mRNA (PMID 39836092)
- APOBEC3B protein affects the reaction [Arsenic results in increased mutagenesis of TP53 gene] (PMID 34998823)
- APOBEC3B protein affects the reaction [[UNG protein affects the susceptibility to Arsenic] which affects the expression of H2AX protein] (PMID 34998823)
- APOBEC3B protein affects the reaction [[UNG protein affects the susceptibility to Arsenic] which affects the expression of TP53 protein] (PMID 34998823)
- APOBEC3B protein affects the reaction [[UNG protein affects the susceptibility to Arsenic] which affects the phosphorylation of ATM protein] (PMID 34998823)
- APOBEC3B protein affects the reaction [[UNG protein affects the susceptibility to Arsenic] which affects the phosphorylation of CHEK2 protein] (PMID 34998823)
- FTO protein affects the reaction [APOBEC3B protein affects the reaction [Arsenic results in increased mutagenesis of TP53 gene]] (PMID 34998823)
- FTO protein affects the reaction [Arsenic results in decreased methylation of APOBEC3B 3' UTR] (PMID 34998823)
- FTO protein affects the reaction [Arsenic results in increased expression of APOBEC3B protein] (PMID 34998823)
- [[sodium arsenite results in increased abundance of Arsenic] co-treated with [manganese chloride results in increased abundance of Manganese]] results in decreased expression of APOBEC3B mRNA (PMID 39836092)
- [sodium arsenite results in increased abundance of Arsenic] which results in decreased expression of APOBEC3B mRNA (PMID 39836092)
- YTHDF2 protein affects the reaction [FTO protein affects the reaction [APOBEC3B protein affects the reaction [Arsenic results in increased mutagenesis of TP53 gene]]] (PMID 34998823)
- [sodium arsenite results in increased abundance of Arsenic] which results in decreased expression of APOBEC3D mRNA (PMID 39836092)
- [[sodium arsenite results in increased abundance of Arsenic] co-treated with [manganese chloride results in increased abundance of Manganese]] results in decreased expression of APOBEC3F mRNA (PMID 39836092)
- [sodium arsenite results in increased abundance of Arsenic] which results in decreased expression of APOBEC3F mRNA (PMID 39836092)
- APOE gene SNP results in increased susceptibility to [Arsenic results in increased abundance of Arsenicals] (PMID 37787746)
- APOE gene SNP results in increased susceptibility to [Arsenic results in increased abundance of monomethylarsonic acid] (PMID 37787746)
- APOE polymorphism results in increased susceptibility to Arsenic (PMID 18022660)
- [[sodium arsenite results in increased abundance of Arsenic] co-treated with [manganese chloride results in increased abundance of Manganese]] results in increased expression of APOL2 mRNA (PMID 39836092)
- [sodium arsenite results in increased abundance of Arsenic] which results in increased expression of APOL2 mRNA (PMID 39836092)
- [sodium arsenate results in increased abundance of Arsenic] which results in decreased expression of APOM mRNA (PMID 32525701)
- [arsenic trichloride results in increased abundance of Arsenic] which results in decreased expression of APP mRNA (PMID 35809665)
- [Palmitic Acid co-treated with Arsenic] affects the expression of APP mRNA (PMID 33736254)
- [sodium arsenate results in increased abundance of Arsenic] which results in decreased expression of APPL2 mRNA (PMID 32525701)
- AQP10 protein results in increased transport of Arsenic (PMID 22214486)
- Calcitriol promotes the reaction [[sodium arsenite results in increased abundance of Arsenic] which results in decreased expression of AQP10 mRNA] (PMID 36504884)
- [sodium arsenite results in increased abundance of Arsenic] which results in decreased expression of AQP10 mRNA (PMID 36504884)
- AQP3 gene SNP affects the susceptibility to Arsenic (PMID 22306368)
- [sodium arsenate results in increased abundance of Arsenic] which results in decreased expression of AQP3 mRNA (PMID 32525701)
- Calcitriol inhibits the reaction [[sodium arsenite results in increased abundance of Arsenic] which results in increased expression of AQP7 mRNA] (PMID 36504884)
- [sodium arsenite results in increased abundance of Arsenic] which results in increased expression of AQP7 mRNA (PMID 36504884)
- Calcitriol inhibits the reaction [[sodium arsenite results in increased abundance of Arsenic] which results in increased expression of AQP9 mRNA] (PMID 36504884)
- [sodium arsenate results in increased abundance of Arsenic] which results in decreased expression of AQP9 mRNA (PMID 32525701)
- [sodium arsenite results in increased abundance of Arsenic] which results in increased expression of AQP9 mRNA (PMID 36504884)
- [sodium arsenate results in increased abundance of Arsenic] which results in decreased expression of ARF1 mRNA (PMID 32525701)
- [sodium arsenite results in increased abundance of Arsenic] which results in decreased expression of ARFGEF2 mRNA (PMID 39836092)
- [[sodium arsenite results in increased abundance of Arsenic] co-treated with [manganese chloride results in increased abundance of Manganese]] results in decreased expression of ARFRP1 mRNA (PMID 39836092)
- [sodium arsenite results in increased abundance of Arsenic] which results in decreased expression of ARFRP1 mRNA (PMID 39836092)
- [sodium arsenate results in increased abundance of Arsenic] which results in decreased expression of ARG1 mRNA (PMID 32525701)
- [sodium arsenite results in increased abundance of Arsenic] which results in decreased expression of ARG2 mRNA (PMID 39836092)
- [[sodium arsenite results in increased abundance of Arsenic] co-treated with [manganese chloride results in increased abundance of Manganese]] results in decreased expression of ARGLU1 mRNA (PMID 39836092)
- [sodium arsenite results in increased abundance of Arsenic] which results in decreased expression of ARGLU1 mRNA (PMID 39836092)
- [sodium arsenite results in increased abundance of Arsenic] which results in increased expression of ARHGAP1 mRNA (PMID 39836092)
- [[sodium arsenite results in increased abundance of Arsenic] co-treated with [manganese chloride results in increased abundance of Manganese]] results in decreased expression of ARHGAP12 mRNA (PMID 39836092)
- [sodium arsenite results in increased abundance of Arsenic] which results in decreased expression of ARHGAP12 mRNA (PMID 39836092)
- [sodium arsenite results in increased abundance of Arsenic] which results in increased expression of ARHGAP18 mRNA (PMID 39836092)
- [[sodium arsenite results in increased abundance of Arsenic] co-treated with [manganese chloride results in increased abundance of Manganese]] results in decreased expression of ARHGAP23 mRNA (PMID 39836092)
- [sodium arsenite results in increased abundance of Arsenic] which results in decreased expression of ARHGAP23 mRNA (PMID 39836092)
- [sodium arsenate results in increased abundance of Arsenic] which results in increased expression of ARHGAP25 mRNA (PMID 32525701)
- [[sodium arsenite results in increased abundance of Arsenic] co-treated with [manganese chloride results in increased abundance of Manganese]] results in decreased expression of ARHGAP28 mRNA (PMID 39836092)
- [sodium arsenite results in increased abundance of Arsenic] which results in decreased expression of ARHGAP28 mRNA (PMID 39836092)
- [[sodium arsenite results in increased abundance of Arsenic] co-treated with [manganese chloride results in increased abundance of Manganese]] results in decreased expression of ARHGAP29 mRNA (PMID 39836092)
- [sodium arsenite results in increased abundance of Arsenic] which results in decreased expression of ARHGAP29 mRNA (PMID 39836092)
- [sodium arsenite results in increased abundance of Arsenic] which results in increased expression of ARHGAP31 mRNA (PMID 39836092)
- [[sodium arsenite results in increased abundance of Arsenic] co-treated with [manganese chloride results in increased abundance of Manganese]] results in decreased expression of ARHGDIB mRNA (PMID 39836092)
- [sodium arsenite results in increased abundance of Arsenic] which results in decreased expression of ARHGDIB mRNA (PMID 39836092)
- [sodium arsenite results in increased abundance of Arsenic] which results in decreased expression of ARHGEF10 mRNA (PMID 39836092)
- ARHGEF12 mRNA results in increased susceptibility to Arsenic (PMID 17976673)
- [sodium arsenite results in increased abundance of Arsenic] which results in decreased expression of ARHGEF26 mRNA (PMID 39836092)
- [[sodium arsenite results in increased abundance of Arsenic] co-treated with [manganese chloride results in increased abundance of Manganese]] results in decreased expression of ARHGEF39 mRNA (PMID 39836092)
- [[sodium arsenite results in increased abundance of Arsenic] co-treated with [manganese chloride results in increased abundance of Manganese]] results in decreased expression of ARHGEF40 mRNA (PMID 39836092)
- [sodium arsenite results in increased abundance of Arsenic] which results in decreased expression of ARHGEF40 mRNA (PMID 39836092)
- [[sodium arsenite results in increased abundance of Arsenic] co-treated with [manganese chloride results in increased abundance of Manganese]] results in increased expression of ARHGEF7 mRNA (PMID 39836092)
- [sodium arsenite results in increased abundance of Arsenic] which results in decreased expression of ARID1A mRNA (PMID 39836092)
- [sodium arsenate results in increased abundance of Arsenic] which results in increased expression of ARID3B mRNA (PMID 32525701)
- [sodium arsenate results in increased abundance of Arsenic] which results in decreased expression of ARID5B mRNA (PMID 32525701)
- [sodium arsenate results in increased abundance of Arsenic] which results in increased expression of ARIH1 mRNA (PMID 32525701)
- [sodium arsenate results in increased abundance of Arsenic] which results in increased expression of ARK2C mRNA (PMID 32525701)
- [sodium arsenite results in increased abundance of Arsenic] which results in increased expression of ARK2N mRNA (PMID 39836092)
- [sodium arsenite results in increased abundance of Arsenic] which results in increased expression of ARL14EP mRNA (PMID 39836092)
- [sodium arsenite results in increased abundance of Arsenic] which results in decreased expression of ARL16 mRNA (PMID 39836092)
- [sodium arsenite results in increased abundance of Arsenic] which results in decreased expression of ARL17B mRNA (PMID 39836092)
- [[sodium arsenite results in increased abundance of Arsenic] co-treated with [manganese chloride results in increased abundance of Manganese]] results in decreased expression of ARL3 mRNA (PMID 39836092)
- [sodium arsenite results in increased abundance of Arsenic] which results in decreased expression of ARL3 mRNA (PMID 39836092)
- [sodium arsenite results in increased abundance of Arsenic] which results in decreased expression of ARL4A mRNA (PMID 39836092)
- [[sodium arsenite results in increased abundance of Arsenic] co-treated with [manganese chloride results in increased abundance of Manganese]] results in increased expression of ARL4C mRNA (PMID 39836092)
- [[sodium arsenite results in increased abundance of Arsenic] co-treated with [manganese chloride results in increased abundance of Manganese]] results in increased expression of ARL4D mRNA (PMID 39836092)
- [sodium arsenite results in increased abundance of Arsenic] which results in increased expression of ARL4D mRNA (PMID 39836092)
- [sodium arsenate results in increased abundance of Arsenic] which results in decreased expression of ARL5A mRNA (PMID 32525701)
- [[sodium arsenite results in increased abundance of Arsenic] co-treated with [manganese chloride results in increased abundance of Manganese]] results in increased expression of ARL5A mRNA (PMID 39836092)
- [sodium arsenite results in increased abundance of Arsenic] which results in increased expression of ARL5A mRNA (PMID 39836092)
- [sodium arsenite results in increased abundance of Arsenic] which results in decreased expression of ARL6IP4 mRNA (PMID 39836092)
- [[sodium arsenite results in increased abundance of Arsenic] co-treated with [manganese chloride results in increased abundance of Manganese]] results in decreased expression of ARMC9 mRNA (PMID 39836092)
- [sodium arsenite results in increased abundance of Arsenic] which results in decreased expression of ARMC9 mRNA (PMID 39836092)
- [[sodium arsenite results in increased abundance of Arsenic] co-treated with [manganese chloride results in increased abundance of Manganese]] results in increased expression of ARMCX3 mRNA (PMID 39836092)
- [sodium arsenite results in increased abundance of Arsenic] which results in increased expression of ARMCX3 mRNA (PMID 39836092)
- [[sodium arsenite results in increased abundance of Arsenic] co-treated with [manganese chloride results in increased abundance of Manganese]] results in increased expression of ARMCX5 mRNA (PMID 39836092)
- [sodium arsenite results in increased abundance of Arsenic] which results in increased expression of ARMCX5 mRNA (PMID 39836092)
- [sodium arsenate results in increased abundance of Arsenic] which results in decreased expression of ARMH1 mRNA (PMID 32525701)
- [[sodium arsenite results in increased abundance of Arsenic] co-treated with [manganese chloride results in increased abundance of Manganese]] results in decreased expression of ARMH3 mRNA (PMID 39836092)
- [sodium arsenite results in increased abundance of Arsenic] which results in decreased expression of ARMH3 mRNA (PMID 39836092)
- [sodium arsenite results in increased abundance of Arsenic] which results in decreased expression of ARPC5 mRNA (PMID 39836092)
- [[sodium arsenite results in increased abundance of Arsenic] co-treated with [manganese chloride results in increased abundance of Manganese]] results in decreased expression of ARRDC1 mRNA (PMID 39836092)
- [sodium arsenite results in increased abundance of Arsenic] which results in decreased expression of ARRDC1 mRNA (PMID 39836092)
- [sodium arsenite results in increased abundance of Arsenic] which results in decreased expression of ARRDC3 mRNA (PMID 39836092)
- [[sodium arsenite results in increased abundance of Arsenic] co-treated with [manganese chloride results in increased abundance of Manganese]] results in increased expression of ARRDC4 mRNA (PMID 39836092)
- [sodium arsenite results in increased abundance of Arsenic] which results in increased expression of ARRDC4 mRNA (PMID 39836092)
- [sodium arsenite results in increased abundance of Arsenic] which results in decreased expression of ARSJ mRNA (PMID 39836092)
- AS3MT gene polymorphism affects the abundance of Arsenic metabolite (PMID 24239724)
- AS3MT gene polymorphism affects the metabolism of Arsenic (PMID 17637926, 20532380, 21247820)
- [AS3MT gene polymorphism affects the metabolism of Arsenic] which affects the abundance of Arsenic (PMID 32650499)
- [AS3MT gene polymorphism affects the metabolism of Arsenic] which affects the abundance of Cacodylic Acid (PMID 32650499)
- AS3MT gene polymorphism affects the methylation of Arsenic (PMID 30153448)
- AS3MT gene polymorphism affects the reaction [PNP gene polymorphism affects the susceptibility to Arsenic] (PMID 21605854)
- AS3MT gene polymorphism affects the susceptibility to Arsenic (PMID 24845704)
- [AS3MT gene polymorphism affects the susceptibility to Arsenic] which results in increased abundance of Cacodylic Acid (PMID 24845704)
- [AS3MT gene polymorphism affects the susceptibility to Arsenic] which results in increased abundance of monomethylarsonic acid (PMID 24845704)
- AS3MT gene polymorphism results in increased methylation of Arsenic (PMID 18334919)
- AS3MT gene SNP affects the metabolism of Arsenic (PMID 27327299, 27352405)
- AS3MT gene SNP affects the methylation of and affects the susceptibility to Arsenic (PMID 28235556)
- AS3MT gene SNP affects the methylation of Arsenic (PMID 19371612, 29859237)
- AS3MT gene SNP affects the susceptibility to Arsenic (PMID 19538983, 20547570, 26366667)
- [AS3MT gene SNP affects the susceptibility to Arsenic] which affects the abundance of dimethylarsinous acid (PMID 29859237)
- [AS3MT gene SNP affects the susceptibility to Arsenic] which affects the abundance of monomethylarsonous acid (PMID 29859237)
- AS3MT gene SNP results in decreased susceptibility to Arsenic (PMID 23070617)
- AS3MT gene SNP results in increased susceptibility to Arsenic (PMID 22747749)
- AS3MT intron polymorphism affects the metabolism of Arsenic (PMID 18976679)
- AS3MT polymorphism affects the metabolism of Arsenic (PMID 17450230)
- AS3MT protein affects the metabolism of Arsenic (PMID 15929903, 16407288, 18682255)
- AS3MT protein polymorphism affects the metabolism of Arsenic (PMID 15929903, 27637898)
- AS3MT protein polymorphism affects the susceptibility to Arsenic (PMID 28537708)
- AS3MT protein results in increased abundance of Arsenic metabolite (PMID 21537954)
- AS3MT protein results in increased metabolism of Arsenic (PMID 18414634)
- AS3MT protein results in increased methylation of Arsenic (PMID 15808521, 16841956, 18334919)
- AS3MT SNP affects the metabolism of Arsenic (PMID 25156000)
- AS3MT SNP affects the susceptibility to Arsenic (PMID 25156000)
- AS3MT SNP results in increased susceptibility to Arsenic (PMID 39828879)
- Folic Acid promotes the reaction [Vitamin B 12 promotes the reaction [AS3MT protein results in increased methylation of Arsenic]] (PMID 20049124)
- Selenium inhibits the reaction [AS3MT protein results in increased methylation of Arsenic] (PMID 19167370)
- [[sodium arsenite results in increased abundance of Arsenic] co-treated with [manganese chloride results in increased abundance of Manganese]] results in increased expression of AS3MT mRNA (PMID 39836092)
- [sodium arsenite results in increased abundance of Arsenic] which results in increased expression of AS3MT mRNA (PMID 32930475, 39836092)
- Vitamin B 12 promotes the reaction [AS3MT protein results in increased methylation of Arsenic] (PMID 20049124)
- [[sodium arsenite results in increased abundance of Arsenic] co-treated with [manganese chloride results in increased abundance of Manganese]] results in increased expression of ASAH2 mRNA (PMID 39836092)
- [sodium arsenite results in increased abundance of Arsenic] which results in increased expression of ASAH2 mRNA (PMID 39836092)
- [[sodium arsenite results in increased abundance of Arsenic] co-treated with [manganese chloride results in increased abundance of Manganese]] results in increased expression of ASAH2B mRNA (PMID 39836092)
- [sodium arsenite results in increased abundance of Arsenic] which results in increased expression of ASAH2B mRNA (PMID 39836092)
- [sodium arsenate results in increased abundance of Arsenic] which results in increased expression of ASAP1 mRNA (PMID 32525701)
- [sodium arsenate results in increased abundance of Arsenic] which results in decreased expression of ASAP3 mRNA (PMID 32525701)
- [[sodium arsenite results in increased abundance of Arsenic] co-treated with [manganese chloride results in increased abundance of Manganese]] results in decreased expression of ASAP3 mRNA (PMID 39836092)
- [sodium arsenite results in increased abundance of Arsenic] which results in decreased expression of ASAP3 mRNA (PMID 39836092)
- [sodium arsenite results in increased abundance of Arsenic] which results in decreased expression of ASB16-AS1 mRNA (PMID 39836092)
- [[sodium arsenite results in increased abundance of Arsenic] co-treated with [manganese chloride results in increased abundance of Manganese]] results in increased expression of ASB6 mRNA (PMID 39836092)
- [[sodium arsenite results in increased abundance of Arsenic] co-treated with [manganese chloride results in increased abundance of Manganese]] results in increased expression of ASB7 mRNA (PMID 39836092)
- [sodium arsenite results in increased abundance of Arsenic] which results in increased expression of ASB7 mRNA (PMID 39836092)
- [sodium arsenite results in increased abundance of Arsenic] which results in increased expression of ASCC2 mRNA (PMID 39836092)
- [sodium arsenate results in increased abundance of Arsenic] which results in decreased expression of ASCL2 mRNA (PMID 32525701)
- [[sodium arsenite results in increased abundance of Arsenic] co-treated with [manganese chloride results in increased abundance of Manganese]] results in increased expression of ASF1A mRNA (PMID 39836092)
- [sodium arsenite results in increased abundance of Arsenic] which results in increased expression of ASF1A mRNA (PMID 39836092)
- [[sodium arsenite results in increased abundance of Arsenic] co-treated with [manganese chloride results in increased abundance of Manganese]] results in decreased expression of ASF1B mRNA (PMID 39836092)
- [sodium arsenite results in increased abundance of Arsenic] which results in decreased expression of ASF1B mRNA (PMID 39836092)
- [sodium arsenite results in increased abundance of Arsenic] which results in decreased expression of ASH2L mRNA (PMID 39836092)
- [[sodium arsenite results in increased abundance of Arsenic] co-treated with [manganese chloride results in increased abundance of Manganese]] results in decreased expression of ASIC1 mRNA (PMID 39836092)
- [sodium arsenite results in increased abundance of Arsenic] which results in decreased expression of ASIC1 mRNA (PMID 39836092)
- [[sodium arsenite results in increased abundance of Arsenic] co-treated with [manganese chloride results in increased abundance of Manganese]] results in increased expression of ASNS mRNA (PMID 39836092)
- [sodium arsenite results in increased abundance of Arsenic] which results in increased expression of ASNS mRNA (PMID 39836092)
- [sodium arsenate results in increased abundance of Arsenic] which results in decreased expression of ASPG mRNA (PMID 32525701)
- [sodium arsenite results in increased abundance of Arsenic] which results in decreased expression of ASPM mRNA (PMID 39836092)
- [sodium arsenate results in increased abundance of Arsenic] which results in decreased expression of ASPRV1 mRNA (PMID 32525701)
- [[sodium arsenite results in increased abundance of Arsenic] co-treated with [manganese chloride results in increased abundance of Manganese]] results in decreased expression of ASRGL1 mRNA (PMID 39836092)
- [[sodium arsenite results in increased abundance of Arsenic] co-treated with [manganese chloride results in increased abundance of Manganese]] results in decreased expression of ASXL2 mRNA (PMID 39836092)
- [sodium arsenite results in increased abundance of Arsenic] which results in decreased expression of ASXL2 mRNA (PMID 39836092)
- [[sodium arsenite results in increased abundance of Arsenic] co-treated with [manganese chloride results in increased abundance of Manganese]] results in increased expression of ATAD3B mRNA (PMID 39836092)
- [sodium arsenite results in increased abundance of Arsenic] which results in increased expression of ATAD3B mRNA (PMID 39836092)
- [Palmitic Acid co-treated with Arsenic] affects the expression of ATF2 mRNA (PMID 33736254)
- [sodium arsenate results in increased abundance of Arsenic] which results in increased expression of ATF2 mRNA (PMID 32525701)
- ATF3 protein affects the reaction [[sodium arsenite results in increased abundance of Arsenic] which results in decreased expression of BCL2L1 mRNA] (PMID 33921748)
- ATF3 protein affects the reaction [[sodium arsenite results in increased abundance of Arsenic] which results in decreased expression of BCL2L1 protein] (PMID 33921748)
- ATF3 protein affects the reaction [[sodium arsenite results in increased abundance of Arsenic] which results in increased cleavage of CASP3 protein] (PMID 33921748)
- ATF3 protein affects the reaction [[sodium arsenite results in increased abundance of Arsenic] which results in increased cleavage of CASP8 protein] (PMID 33921748)
- ATF3 protein affects the reaction [[sodium arsenite results in increased abundance of Arsenic] which results in increased cleavage of CASP9 protein] (PMID 33921748)
- ATF3 protein affects the reaction [[sodium arsenite results in increased abundance of Arsenic] which results in increased expression of TNFRSF10B mRNA] (PMID 33921748)
- ATF3 protein affects the reaction [[sodium arsenite results in increased abundance of Arsenic] which results in increased expression of TNFRSF10B protein] (PMID 33921748)
- ATF3 protein affects the susceptibility to Arsenic (PMID 34364923)
- [ATF3 protein affects the susceptibility to Arsenic] which affects the expression of CDH1 protein (PMID 34364923)
- [ATF3 protein affects the susceptibility to Arsenic] which affects the expression of CDH2 protein (PMID 34364923)
- [ATF3 protein affects the susceptibility to Arsenic] which affects the expression of CXCL8 mRNA (PMID 34364923)
- [ATF3 protein affects the susceptibility to Arsenic] which affects the expression of IL6 mRNA (PMID 34364923)
- [ATF3 protein affects the susceptibility to Arsenic] which affects the expression of TNF mRNA (PMID 34364923)
- [ATF3 protein affects the susceptibility to Arsenic] which affects the expression of VIM protein (PMID 34364923)
